# Signaling by Interleukin
Organism: Homo sapiens
Source: CellPhoneDB v5

Ligand -> receptor pairs (+ joins subunits):
- IL12A+IL12B -> IL12RB1+IL12RB2 (ligand-receptor)
- IL17A+IL17F -> IL17RA+IL17RC (ligand-receptor)
- IL12B+IL23A -> IL12RB1+IL23R (ligand-receptor)
- EBI3+IL27 -> IL27RA+IL6ST (ligand-receptor)
- EBI3+IL12A -> IL6ST+IL12RB2 (ligand-receptor)
- IL33 -> IL1RL1+IL1RAP (ligand-receptor)
- IL1A -> IL1R1+IL1RAP (ligand-receptor)
- IL1A -> IL1R2+IL1RAP (ligand-receptor)
- IL1B -> IL1R1+IL1RAP (ligand-receptor)
- IL1B -> IL1R2+IL1RAP (ligand-receptor)
- IL4 -> IL13RA1+IL4R (ligand-receptor)
- IL4 -> IL2RG+IL4R (ligand-receptor)
- IL5 -> CSF2RB+IL5RA (ligand-receptor)
- IL6 -> IL6R+IL6ST (ligand-receptor)
- IL3 -> CSF2RB+IL3RA (ligand-receptor)
- IL7 -> IL7R+IL2RG (ligand-receptor)
- IL9 -> IL9R+IL2RG (ligand-receptor)
- IL1RN -> IL1R1+IL1RAP (ligand-receptor; inhibitory)
- IL1RN -> IL1R2+IL1RAP (ligand-receptor; inhibitory)
- IL11 -> IL11RA+IL6ST (ligand-receptor)
- IL10 -> IL10RA+IL10RB (ligand-receptor)
- IL13 -> IL13RA1+IL4R (ligand-receptor)
- IL13 -> IL13RA2 (ligand-receptor; PMID 26471366)
- IL15 -> IL15RA+IL2RB (ligand-receptor)
- IL2 -> IL2RA+IL2RB+IL2RG (ligand-receptor)
- IL2 -> IL2RB+IL2RG (ligand-receptor)
- IL24 -> IL20RA+IL20RB (ligand-receptor)
- IL24 -> IL22RA1+IL20RB (ligand-receptor)
- IL18 -> IL18R1+IL18RAP (ligand-receptor)
- IL34 -> CSF1R (ligand-receptor)
- IL1F10 -> IL1RL2+IL1RAP (ligand-receptor)
- IL17F -> IL17RA+IL17RC (ligand-receptor)
- IL22 -> IL22RA1+IL10RB (ligand-receptor)
- IL25 -> IL17RA+IL17RB (ligand-receptor)
- IL21 -> IL21R+IL2RG (ligand-receptor)
- IL1RAP -> PTPRF (adhesion-adhesion)
- IL26 -> IL20RA+IL10RB (ligand-receptor; PMID 25421700)
- IL20 -> IL20RA+IL20RB (ligand-receptor)
- IL20 -> IL22RA1+IL20RB (ligand-receptor)
- IL37 -> IL18R1+SIGIRR (ligand-receptor)
- IL36B -> IL1RL2+IL1RAP (ligand-receptor)
- IL36G -> IL1RL2+IL1RAP (ligand-receptor)
- IL17C -> IL17RA+IL17RE (ligand-receptor)
- IL36RN -> IL1RL2+IL1RAP (ligand-receptor)
- IL36A -> IL1RL2+IL1RAP (ligand-receptor)
- IL19 -> IL20RA+IL20RB (ligand-receptor)

Ligand-side genes: EBI3 (Interleukin-27 subunit beta); IL10 (Interleukin-10); IL11 (Interleukin-11); IL12A (Interleukin-12 subunit alpha); IL12B (Interleukin-12 subunit beta); IL13 (Interleukin-13); IL15 (Interleukin-15); IL17A (Interleukin-17A); IL17C (Interleukin-17C); IL17F (Interleukin-17F); IL18 (Interleukin-18); IL19 (Interleukin-19); IL1A (Interleukin-1 alpha); IL1B (Interleukin-1 beta); IL1F10 (Interleukin-1 family member 10); IL1RAP (Interleukin-1 receptor accessory protein); IL1RN (Interleukin-1 receptor antagonist protein); IL2 (Interleukin-2); IL20 (Interleukin-20); IL21 (Interleukin-21); IL22 (Interleukin-22); IL23A (Interleukin-23 subunit alpha); IL24 (Interleukin-24); IL25 (Interleukin-25); IL26 (Interleukin-26); IL27 (Interleukin-27 subunit alpha); IL3 (Interleukin-3); IL33 (Interleukin-33); IL34 (Interleukin-34); IL36A (Interleukin-36 alpha); IL36B (Interleukin-36 beta); IL36G (Interleukin-36 gamma); IL36RN (Interleukin-36 receptor antagonist protein); IL37 (Interleukin-37); IL4 (Interleukin-4); IL5 (Interleukin-5); IL6 (Interleukin-6); IL7 (Interleukin-7); IL9 (Interleukin-9)
Receptor genes: CSF1R (Macrophage colony-stimulating factor 1 receptor); CSF2RB (Cytokine receptor common subunit beta); IL10RA (Interleukin-10 receptor subunit alpha); IL10RB (Interleukin-10 receptor subunit beta); IL11RA (Interleukin-11 receptor subunit alpha); IL12RB1 (Interleukin-12 receptor subunit beta-1); IL12RB2 (Interleukin-12 receptor subunit beta-2); IL13RA1 (Interleukin-13 receptor subunit alpha-1); IL13RA2 (Interleukin-13 receptor subunit alpha-2); IL15RA (Interleukin-15 receptor subunit alpha); IL17RA (Interleukin-17 receptor A); IL17RB (Interleukin-17 receptor B); IL17RC (Interleukin-17 receptor C); IL17RE (Interleukin-17 receptor E); IL18R1 (Interleukin-18 receptor 1); IL18RAP (Interleukin-18 receptor accessory protein); IL1R1 (Interleukin-1 receptor type 1); IL1R2 (Interleukin-1 receptor type 2); IL1RAP (Interleukin-1 receptor accessory protein); IL1RL1 (Interleukin-1 receptor-like 1); IL1RL2 (Interleukin-1 receptor-like 2); IL20RA (Interleukin-20 receptor subunit alpha); IL20RB (Interleukin-20 receptor subunit beta); IL21R (Interleukin-21 receptor); IL22RA1 (Interleukin-22 receptor subunit alpha-1); IL23R (Interleukin-23 receptor); IL27RA (Interleukin-27 receptor subunit alpha); IL2RA (Interleukin-2 receptor subunit alpha); IL2RB (Interleukin-2 receptor subunit beta); IL2RG (Cytokine receptor common subunit gamma); IL3RA (Interleukin-3 receptor subunit alpha); IL4R (Interleukin-4 receptor subunit alpha); IL5RA (Interleukin-5 receptor subunit alpha); IL6R (Interleukin-6 receptor subunit alpha); IL6ST (Interleukin-6 receptor subunit beta); IL7R (Interleukin-7 receptor subunit alpha); IL9R (Interleukin-9 receptor); PTPRF (Receptor-type tyrosine-protein phosphatase F); SIGIRR (Single Ig IL-1-related receptor)